Genes highly co-expressed with genes involved in catechin and theanine pathways
Gene co-expression network analysis reveals coordinated regulation of three characteristic secondary biosynthetic pathways in tea plant (Camellia sinensis). Yuling Tai, et al. BMC Genomics. 2018;19:616. PMC6094456, F7

Genes highly co-expressed with genes involved in catechin and theanine pathways. a Genes highly co-expressed with F3’5’H, FLS and βG in the catechin pathway. b Genes highly co-expressed with GS in the theanine pathway. Coloured circles represent genes, and edges represent correlations among genes
